MetaCyc pathway: partial TCA cycle (obligate autotrophs)

11 reactions in ModelSEED biochemistry, ordered through shared intermediates.

1. rxn00248 | (S)-malate:NAD+ oxidoreductase | NAD + L-Malate <=> NADH + Oxaloacetate + H+ | EC 1.1.1.299, 1.1.1.37; dG'0 5.6 +/- 1.1 kcal/mol (openTECR)
2. rxn00256 | acetyl-CoA:oxaloacetate C-acetyltransferase (thioester-hydrolysing) | CoA + H+ + Citrate <=> H2O + Acetyl-CoA + Oxaloacetate | EC 2.3.3.1, 2.3.3.16, 2.3.3.3, 4.1.3.7; dG'0 8.6 +/- 0.5 kcal/mol (openTECR)
3. rxn00260 | L-Aspartate:2-oxoglutarate aminotransferase | 2-Oxoglutarate + L-Aspartate <=> L-Glutamate + Oxaloacetate | EC 2.6.1.1; dG'0 1.1 +/- 0.1 kcal/mol (openTECR)
4. rxn00184 | L-Glutamate:NADP+ oxidoreductase (deaminating) | H2O + NADP + L-Glutamate <=> NADPH + NH3 + 2-Oxoglutarate + H+ | EC 1.4.1.3, 1.4.1.4; dG'0 8.4 +/- 0.6 kcal/mol (openTECR)
5. rxn15022 | Isocitrate:NADP+ oxidoreductase (decarboxylating) | NADP + D-threo-Isocitric acid <=> NADPH + CO2 + 2-Oxoglutarate | EC 1.1.1.42
6. rxn00285 | Succinate:CoA ligase (ADP-forming) | ATP + CoA + Succinate <=> ADP + Phosphate + Succinyl-CoA | EC 6.2.1.5; dG'0 0.8 +/- 0.0 kcal/mol (openTECR)
7. rxn00799 | (S)-malate hydro-lyase (fumarate-forming) | L-Malate <=> H2O + Fumarate | EC 4.2.1.2; dG'0 0.9 +/- 0.1 kcal/mol (openTECR)
8. rxn00974 | citrate hydro-lyase (cis-aconitate-forming) | Citrate <=> H2O + cis-Aconitate | EC 4.2.1.3, 4.2.1.4; dG'0 1.8 +/- 0.1 kcal/mol (openTECR)
9. rxn15280 | isocitrate hydro-lyase (cis-aconitate-forming) | D-threo-Isocitric acid <=> H2O + cis-Aconitate | EC 4.2.1.3; dG'0 0.4 +/- 0.1 kcal/mol (openTECR)
10. rxn20508 | phosphate:oxaloacetate carboxy-lyase (phosphorylating) | Phosphoenolpyruvate + H2CO3 => Phosphate + Oxaloacetate | EC 4.1.1.31; dG'0 -8.3 +/- 1.5 kcal/mol (dGPredictor)
11. rxn41717 | unnamed reaction | Succinate + ETR-Quinones <=> Fumarate + ETR-Quinols

Classes: Generation of Precursor Metabolite and Energy

Contained in: TCA cycle

Contains: L-aspartate biosynthesis; L-aspartate degradation I; L-aspartate degradation II; L-glutamate biosynthesis III